RPL22: pathway-derived functional interactions
Reactome functional interaction network. Organism: Homo sapiens.

- RPL22 acts on [catalysis, same complex, shared input] EEF1A1.
- RPL22 acts on [catalysis] EIF2S1, EIF2S2, EIF2S3.
- RPL22 acts on and is acted on by [catalysis, same complex, shared input] FAU, RPL10, RPL10A, RPL11, RPL12, RPL13, RPL13A, RPL14, RPL15, RPL17, RPL18, RPL18A, RPL19, RPL21, RPL23, RPL23A, RPL24, RPL26, RPL27, RPL27A, RPL28, RPL29, RPL3, RPL30, RPL31, RPL32, RPL34, RPL35, RPL35A, RPL36, RPL36A, RPL37, RPL37A, RPL38, RPL39, RPL4, RPL41, RPL5, RPL6, RPL7, RPL7A, RPL8, RPL9, RPLP0, RPLP1, RPLP2, RPS10, RPS11, RPS12, RPS13, RPS14, RPS15, RPS15A, RPS16, RPS17, RPS18, RPS19, RPS2, RPS20, RPS21, RPS23, RPS24, RPS25, RPS26, RPS27, RPS27A, RPS28, RPS29, RPS3, RPS3A, RPS4X, RPS4Y1, RPS5, RPS6, RPS7, RPS8, RPS9, RPSA, UBA52.
- RPL22 is acted on by [activation] DNAJC3, GRSF1.
- RPL22 is acted on by [catalysis, same complex, shared input] SECISBP2.
- RPL22 is acted on by [catalysis] SEC11A, SEC11C, SPCS1, SPCS2, SPCS3.
- RPL22 is functionally linked, without direction, to [same complex, shared input] CASC3, DDOST, EEFSEC, EIF4A3, EIF4G1, EIF5B, ETF1, GSPT1, GSPT2, IMPACT, MAGOH, MAGOHB, NCBP1, NCBP2, PABPC1, PPP2CA, PPP2R1A, PPP2R2A, RBM8A, RNPS1, RPN1, RPN2, SEC61B, SEC61G, SMG1, SMG5, SMG6, SMG7, SMG8, SMG9, SRP14, SRP19, SRP54, SRP68, SRP72, SRP9, SRPRA, SRPRB, SSR1, SSR2, SSR3, SSR4, TRAM1, UPF1, UPF2, UPF3A, UPF3B.
- RPL22 is functionally linked, without direction, to [same complex] EIF2AK4, GCN1.
- RPL22 is functionally linked, without direction, to [shared input] DCP1A, EEF2, EIF1AX, PNRC2.